Reaction: diphosphate + a bacteriochlorophyll d = (2E,6E)-farnesyl diphosphate + Bacteriochlorophyllide d
Mass and charge balanced.
Compounds:
- diphosphate (MNXM11; chebi:33019), HO7P2, charge -3, SMILES [H]OP(=O)([O-])OP(=O)([O-])[O-]
- a bacteriochlorophyll d (MNXM730202; chebi:81553), C45H50MgN4O4*2, charge 0, SMILES [*]C1=C(C)/C2=C/C3=C(C(C)O)C(C)=C4/C=C5\N=C(C6=C7C(=C([*])/C(=C/C1=N2)N7[Mg]N43)C(=O)C6)[C@@H](CCC(=O)OC/C=C(\C)CC/C=C(\C)CCC=C(C)C)[C@@H]5C
- (2E,6E)-farnesyl diphosphate (MNXM1363833; chebi:175763), C15H25O7P2, charge -3, SMILES CC(C)=CCC/C(C)=C/CC/C(C)=C/COP(=O)([O-])OP(=O)([O-])[O-]
- Bacteriochlorophyllide d (MNXM740729; keggC:C18160), C30H26MgN4O4*2, charge 0, SMILES [*]C1=C(C)/C2=C/C3=C(C(C)O)C(C)=C4/C=C5\N=C(C6=C7C(=C([*])/C(=C/C1=N2)N7[Mg]N43)C(=O)C6)[C@@H](CCC(=O)O)[C@@H]5C

The same reaction in each source database:
- KEGG: Bacteriochlorophyllide d + trans,trans-Farnesyl diphosphate <=> Bacteriochlorophyll d + Diphosphate

Names: trans,trans-farnesyl-diphosphate:bacteriochlorophyllide-d farnesyltransferase
EC numbers: 2.5.1.-
Source identifiers: KEGG R09065
MetaNetX MNXR150494
